Receptor: MsR2
Organism: Drosophila melanogaster

Ligands in cell-cell communication lists:
Ms (Dromyosuppressin): listed by FlyPhoneDB, FlyPhoneDB2; other; high rank; annotation